MNXR197147: RXN-8827.c

Reaction: 2-hydroxy-5-nitropenta-2,4-dienoate + H(+) + acetate = 2-hydroxy-5-nitro-6-oxohepta-2,4-dienoate + H2O
Mass and charge balanced.

The same reaction in each source database:
- ModelSEED rxn25174 (RXN-8827.c): H2O + 2-hydroxy-5-nitro-6-oxohepta-2,4-dienoate = Acetate + H+ + 2-hydroxy-5-nitropenta-2,4-dienoate
